Organism: Corynebacterium efficiens (strain DSM 44549 / YS-314 / AJ 12310 / JCM 11189 / NBRC 100395)

Sub-pathway: L-homocysteine from S-adenosyl-L-homocysteine
Step 1 of 1: Adenosylhomocysteinase, gene ahcY (CE0767), UniProt Q8FRJ4, EC 3.13.2.1
  S-adenosyl-L-homocysteine + H2O = L-homocysteine + adenosine [RHEA:21708]
  Cofactors: NAD(+)
  Location: Cytoplasm
  Function: May play a key role in the regulation of the intracellular concentration of adenosylhomocysteine.
  Evidence for the pathway: by sequence model

Pathway: L-homocysteine biosynthesis (amino-acid biosynthesis) in Corynebacterium efficiens (strain DSM 44549 / YS-314 / AJ 12310 / JCM 11189 / NBRC 100395).
